MNXR170282: reaction in the MetaNetX namespace

Reaction: H(+) (MNXM1) + a (4S)-2,3-dehydroflavan-3,4-diol (MNXM742167) = a 4-H-anthocyanidin with a 3-hydroxy group (MNXM742166) + H2O (WATER)
Mass and charge balanced.
Compounds:
- H(+) (MNXM1; mnx:PROTON), H, charge 1, SMILES [H+]
- a (4S)-2,3-dehydroflavan-3,4-diol (MNXM742167; chebi:138178), C15H2O3*9, charge -1, SMILES [*]C1=C([*])C([*])=C(C2=C([O-])[C@@H](O)C3=C([*])C([*])=C([*])C([*])=C3O2)C([*])=C1[*]
- a 4-H-anthocyanidin with a 3-hydroxy group (MNXM742166; chebi:138177), C15HO2*9, charge 0, SMILES [*]C1=C([*])C([*])=C(C2=[O+]C3=C([*])C([*])=C([*])C([*])=C3C=C2[O-])C([*])=C1[*]
- H2O (WATER; mnx:WATER), H2O, charge 0, SMILES [H]O[H]

The same reaction in each source database:
- Rhea 54440: a (4S)-2,3-dehydroflavan-3,4-diol + H(+) = a 4-H-anthocyanidin with a 3-hydroxy group + H2O
- ModelSEED rxn45950: H+ + CPD-19723 = H2O + 3-OH-Anthocyanidins
